Regulon: SufR regulon
Organism: Roseiflexus castenholzii DSM 13941
Source: RegPrecise 3
Regulator type: Transcription factor
Regulation mode: repressor
Size: 6 genes in 1 operons
Method: comparative genomics reconstruction; positions are relative to the first gene's start codon
Biological process: Iron-sulfur cluster biogenesis
Effector: Iron-sulfur cluster redox state
Regulator family: [Other]
Regulator locus tag: Rcas_0303
Regulog: SufR - Chloroflexia

Regulated operons:
- sufR-sufC-sufD-sufS-sufE2-sufB. Site: TTTTTATTGACAATAGATA at -62 (score 6.8). Genes: sufR (Rcas_0303): Iron-sulfur cluster regulator SufR; sufC (Rcas_0304): Iron-sulfur cluster assembly ATPase protein SufC; sufD (Rcas_0305): Iron-sulfur cluster assembly protein SufD; sufS (Rcas_0306): Cysteine desulfurase (EC 2.8.1.7), SufS subfamily; sufE2 (Rcas_0307): Putative iron-sulfur cluster assembly scaffold protein for SUF system, SufE2; sufB (Rcas_0308): Iron-sulfur cluster assembly protein SufB.
